MNXR154311: Acyl-CoA: diacylglycerol acyltransferase (18:1(9Z)/16:0/16:1(9Z))

Reaction: Triacylglycerol (18:1(9Z)/16:0/16:1(9Z)) (MNXM1094215) + CoA (MNXM727276) = (9Z)-hexadecenoyl-CoA (MNXM1364251) + 1,2-Diacyl-sn-glycerol (1-(9Z)-octadecenoyl,2-hexadecanoyl, 18:1(9Z)/16:0) (MNXM146745)
Not balanced or not checked.
Compounds:
- Triacylglycerol (18:1(9Z)/16:0/16:1(9Z)) (MNXM1094215; biggM:tag1819Z1601619Z)
- CoA (MNXM727276; chebi:57287), C21H32N7O16P3S, charge -4, SMILES CC(C)(COP(=O)([O-])OP(=O)([O-])OC[C@H]1O[C@@H](N2C=NC3=C2N=CN=C3N)[C@H](O)[C@@H]1OP(=O)([O-])[O-])[C@@H](O)C(=O)NCCC(=O)NCCS
- (9Z)-hexadecenoyl-CoA (MNXM1364251; chebi:61540), C37H60N7O17P3S, charge -4, SMILES CCCCCC/C=C\CCCCCCCC(=O)SCCNC(=O)CCNC(=O)[C@H](O)C(C)(C)COP(=O)([O-])OP(=O)([O-])OC[C@H]1O[C@@H](N2C=NC3=C2N=CN=C3N)[C@H](O)[C@@H]1OP(=O)([O-])[O-]
- 1,2-Diacyl-sn-glycerol (1-(9Z)-octadecenoyl,2-hexadecanoyl, 18:1(9Z)/16:0) (MNXM146745; biggM:12dgr1819Z160)

The same reaction in each source database:
- BiGG ACOADAGAT_OLE_PALM_HDE_c (Acyl-CoA: diacylglycerol acyltransferase (18:1(9Z)/16:0/16:1(9Z))): Coenzyme A + Triacylglycerol (18:1(9Z)/16:0/16:1(9Z)) = Hexadecenoyl-CoA (n-C16:1CoA) + 1,2-Diacyl-sn-glycerol (1-(9Z)-octadecenoyl,2-hexadecanoyl, 18:1(9Z)/16:0)
